GNPAT, glyceronephosphate O-acyltransferase (Homo sapiens)
==========================================================

Lipid-related gene in the LIPID MAPS Proteome Database (LMP001078). Gene ID 8443. UniProt O15228.

Synonyms: DAP-AT; DAPAT; DHAPAT
Alternate names: dihydroxyacetone phosphate acyltransferase; DHAP-AT; glycerone-phosphate O-acyltransferase; acyl-CoA:dihydroxyacetonephosphateacyltransferase
Map Location: 1q42
EC Number: 2.3.1.42
Summary: This gene encodes an enzyme located in the peroxisomal membrane which is essential to the synthesis of ether phospholipids. Mutations in this gene are associated with rhizomelic chondrodysplasia punctata. [provided by RefSeq, Jul 2008]
Catalytic Activity: Acyl-CoA + glycerone phosphate = CoA + acylglycerone phosphate.
Disease: Rhizomelic chondrodysplasia punctata 2 (RCDP2) [MIM
Pathway: Membrane lipid metabolism; glycerophospholipid metabolism.
Similarity: Belongs to the GPAT/DAPAT family.
Subcellular Location: Peroxisome membrane ; Peripheral membrane protein ; Matrix side . Note=Exclusively localized to the lumenal side of the peroxisomal membrane.
Subunit: May be part of a heterotrimeric complex composed of DAP- AT, ADAP-S and a modified form of DAP-AT.
KEGG pathways: Glycerophospholipid metabolism; Peroxisome
Reactome pathways: Plasmalogen biosynthesis; Synthesis of PA
GO function: glycerone-phosphate O-acyltransferase activity (IDA); palmitoyl-CoA hydrolase activity (IDA); receptor binding (IPI)
GO process: cellular lipid metabolic process (TAS); cerebellum morphogenesis (IEA); ether lipid biosynthetic process (IDA); glycerophospholipid biosynthetic process (TAS); membrane organization (IEA); paranodal junction assembly (IEA); phosphatidic acid biosynthetic process (TAS); phospholipid metabolic process (TAS); response to drug (IEA); response to fatty acid (IEA); response to nutrient (IEA); response to starvation (IEA); small molecule metabolic process (TAS); synapse assembly (IEA)
GO component: membrane (IDA); mitochondrion (IEA); peroxisomal matrix (TAS); peroxisomal membrane (IDA); peroxisome (IDA)
Domains: Dihydroxyacetone phosphate acyltransferase; Glycerol-3-phosphate O-acyltransferase/Dihydroxyacetone phosphate acyltransferase; Phospholipid/glycerol acyltransferase